Left side:
- adenosine in rRNA: GENERIC:15198; reactive part AMP residue (CHEBI:74411)
- S-adenosyl-L-methionine [S-adenosyl-L-methionine zwitterion]: CHEBI:59789; formula C15H23N6O5S, charge 1; SMILES C[S+](CC[C@H]([NH3+])C(=O)[O-])C[C@H]1O[C@@H](n2cnc3c(N)ncnc32)[C@H](O)[C@@H]1O
Right side:
- N(6)-methyladenosine in rRNA: GENERIC:15199; reactive part N(6)-methyladenosine 5'-phosphate residue (CHEBI:74449)
- S-adenosyl-L-homocysteine [S-adenosyl-L-homocysteine zwitterion]: CHEBI:57856; formula C14H20N6O5S, charge 0; SMILES Nc1ncnc2c1ncn2[C@@H]1O[C@H](CSCC[C@H]([NH3+])C(=O)[O-])[C@@H](O)[C@H]1O
- H(+) [hydron]: CHEBI:15378; formula H, charge 1; SMILES [H+]
Reaction SMILES (left to right): *O[C@H]1[C@@H](O)[C@H](N2C=NC3=C2N=CN=C3N)O[C@@H]1COP(*)(=O)[O-].C[S+](CC[C@H]([NH3+])C(=O)[O-])C[C@H]1O[C@@H](N2C=NC3=C2N=CN=C3N)[C@H](O)[C@@H]1O>>*O[C@H]1[C@@H](O)[C@H](N2C=NC3=C(NC)N=CN=C32)O[C@@H]1COP(*)(=O)[O-].NC1=NC=NC2=C1N=CN2[C@@H]1O[C@H](CSCC[C@H]([NH3+])C(=O)[O-])[C@@H](O)[C@H]1O.[H+]
Status: approved, chemically balanced.

Enzymes curated in Swiss-Prot (6 proteins, 6 organisms):
- Drosophila melanogaster (Fruit fly): Mettl5, rRNA N(6)-adenosine-methyltransferase Mettl5 (Q8MSW4; physiological direction left-to-right; experimental; PMID:32350990)
- Bos taurus (Bovine): TFB2M, Dimethyladenosine transferase 2, mitochondrial (Q32LD4; by similarity)
- Caenorhabditis elegans: metl-5, rRNA N(6)-adenosine-methyltransferase metl-5 (Q18511; physiological direction left-to-right; curator inference; PMID:33357433)
- Homo sapiens (Human): TFB2M, Dimethyladenosine transferase 2, mitochondrial (Q9H5Q4; curator inference; PMID:17031457)
- Mus musculus (Mouse): Tfb2m, Dimethyladenosine transferase 2, mitochondrial (Q3TL26; by similarity)
- Rattus norvegicus (Rat): Tfb2m, Dimethyladenosine transferase 2, mitochondrial (Q5U2T7; by similarity)

These participants make up RHEA:58728: adenosine in rRNA + S-adenosyl-L-methionine = N(6)-methyladenosine in rRNA + S-adenosyl-L-homocysteine + H(+)
Gene Ontology function: GO:0008988 rRNA (adenine-N6-)-methyltransferase activity
General form of 4 reaction(s):
- adenosine(1618) in 23S rRNA + S-adenosyl-L-methionine = N(6)-methyladenosine(1618) in 23S rRNA + S-adenosyl-L-homocysteine + H(+) (RHEA:16497)
- adenosine(2030) in 23S rRNA + S-adenosyl-L-methionine = N(6)-methyladenosine(2030) in 23S rRNA + S-adenosyl-L-homocysteine + H(+) (RHEA:43736)
- adenosine(4220) in 28S rRNA + S-adenosyl-L-methionine = N(6)-methyladenosine(4220) in 28S rRNA + S-adenosyl-L-homocysteine + H(+) (RHEA:58724)
- adenosine(1832) in 18S rRNA + S-adenosyl-L-methionine = N(6)-methyladenosine(1832) in 18S rRNA + S-adenosyl-L-homocysteine + H(+) (RHEA:62612)
